RXRbeta-VDR nuclear hormone receptor complex
Organism: Homo sapiens
Complex Portal accession: CPX-871
Also called: NR2B2-NR1I1 complex; RXRbeta-VDR retinoic acid receptor complex
Assembly: Heterodimer

Member of the nuclear receptor family of ligand-regulated transcription factor complexes controlling the expression of numerous genes with a role in cellular differentiation, proliferation and apoptosis. The Vitamin D receptor (VDR) mediates the transcriptional effects of Vitamin D and plays a central role in calcium homeostasis. The 9-cis retinoic acid receptor (retinoid X receptor, RXR) is an important member of the nuclear receptor family because it forms heterodimers with many other receptors, including the all-trans retinoic acid receptor (RAR). Receptors bind to hormone response elements (HREs) via their DNA-binding domains (DBD) and contain a C-terminal ligand-binding domain (LBD) that binds the hormone. Unliganded VDR can occupy its response elements as a homodimer. RXRB-VDR is a non-permissive receptor that cannot be activated by an RXR agonist but only by an agonist of the dominant partner receptor, VDR. Upon binding of ligand, VDR forms a heterodimer with RXRB through their LBDs and binds to Vitamin D response elements. The ligand for RXRB, 9-cis retinoic acid, has the opposite effect of destabilizing the heterodimeric-DNA complex.

Properties: All RXR heterodimers cooperatively bind response elements composed of two hexameric half-sites arranged in a direct repeat configuration with characteristic inter-half-site spacings of 1-5 base-pairs (known as DR1-DR5, respectively), giving the complex specificity for a 12-mer motif. DR motifs are asymmetric and can be read in one direction only. RXR-VDR complexes preferentially bind DR3. RXR and partner NR first dimerize, then bind to the DNA which involves polar functional groups in the minor grooves of DNA, as well as a well-ordered hydration spine associating with the DNA structure. A minor groove compression at the protein-protein junction is also electrostatically favorable.

Gene Ontology: vitamin D response element binding (GO:0070644); calcitriol binding (GO:1902098); positive regulation of vitamin D receptor signaling pathway (GO:0070564); mRNA transcription from RNA polymerase II promoter (GO:0042789); RNA polymerase II transcription factor complex (GO:0090575); positive regulation of bone mineralization (GO:0030501); positive regulation of transcription from RNA polymerase II promoter (GO:0045944); DNA-binding transcription factor activity, RNA polymerase II-specific (GO:0000981)

Components:
- VDR (Vitamin D3 receptor, UniProt P11473), 1 copy
- RXRB (Retinoic acid receptor RXR-beta, UniProt P28702), 1 copy

Ligands: calcitriol (1-alpha-25-Dihydroxyvitamin D3) (CHEBI:17823)
Disease: Hypocalcemic vitamin D-resistant rickets (HVDRR) [Orphanet:93160]: autosomal recessive disorder of vitamin D metabolism resulting in severe rickets, hypocalcemia and secondary hyperparathyroidism. Most patients have total alopecia in addition to rickets.
Evidence: biological system reconstruction evidence based on paralogy evidence used in manual assertion (ECO:0005546)
References: PMID 15225774, PMID 27184385